Organism: Homo sapiens
Source: HPA subcellular, additional location

Members (2):
1. EVC, EVI2A

Category: Cytosol;Primary cilium transition zone